Possible Homo sapiens genes, matched automatically to the figure's text: SORD, AKR1B1, GPI, ALDOB, ALDOA, ALDOC

Caption: Overview of fructose and glucose degradation pathways. Fructose uptake is mediated by GLUT5 and can be metabolized via different pathways: (1) phosphorylation via KHK to F1P, which is then hydrolyzed by aldolase B to DHAP and GA. Subsequently, fructose carbons can therefore enter glycolysis and the pentose phosphate pathway. (2) Phosphorylation via HK, entering glycolysis in the form of F6P, and (3) via the polyol pathway producing glucose which in turn can enter gylcolysis. Glucose can be taken up by several glucose transporters (here GLUT1) and is metabolized via glycolysis. Glucose can also be used for endogenous fructose production providing the possibility to bypass PFK. PFK is the rate-limiting enzyme of glycolysis and is inhibited by high levels of ATP and citrate as well as low pH and low oxygen levels. From an energetic point of view, the degradation pathways from fructose and glucose to pyruvate do not differ. Fructose degradation via KHK to GA3P consumes two ATP just as glucose in glycolysis. In the pay off phase, both pathways generate four ATP and two NADH+H+. Bypassing PFK inhibition by endogenous fructose production, however, consumes one additional NADPH+H+ and produces one NADH+H+. AKR1B1: aldo-keto reductase family 1, member B1; ALDO: aldolase; G3P: glycerol 3-phosphate; GA3P: glyceraldehyde 3-phosphate; GLUT1: glucose transporter 1; GLUT5: fructose transporter; GPDH: glycerol 3-phosphate dehydrogenase; GPI: glucose-6-phosphate isomerase; HK: hexokinase; KHK: keto hexokinase; PFK: phosphofructokinase; SORD: sorbitol dehydrogenase; TCA: tricarboxylic acid cycle; TK: triose kinase; TPI: triose-phosphate isomerase.
Paper: Fructose Metabolism in Cancer. Nils Krause, et al. Cells. 2020 Dec;9(12):2635. PMC7762580, F1
Pathway figure: Fructose and glucose degradation pathways
